Ortholog: Demerecviridae HNH endonuclease
KEGG ortholog K27379

[Functional classification]
- KEGG Orthology (KO) > Not Included in Pathway or Brite > Unclassified: genetic information processing > Viral proteins
